Chondroitin sulfate/dermatan sulfate metabolism

Organism: Homo sapiens
Source: Reactome R-HSA-1793185; GO: proteoglycan metabolic process (GO:0006029)

Chondroitin sulfate (CS) is a sulfated glycosaminoglycan (GAG). CS chains are unbranched polysaccharides of varying length containing two alternating monosaccharides: D-glucuronic acid (GlcA) and N-acetyl-D-galactosamine (GalNAc). The chains are usually attached to proteins forming a proteoglycan. CS chains are an important structural component of cartilage due to it's ability to withstand compression. Free CS, produced by hydrolysis of cartilage, is also a widely used dietary supplement for osteoarthritis. When some of the GlcA residues are epimerized into L-iduronic acid (IdoA) the resulting disaccharide is then referred to as dermatan sulfate (DS) (Silbert & Sugumaran 2002). DS is the most predominant GAG in skin but is also found in blood vessels, heart valves, tendons, and the lungs. It may play roles in cardiovascular disease, tumorigenesis, infection, wound repair and fibrosis (Trowbridge & Gallo 2002).
PMID: 17239764, 12512856, 12213784

Parent pathway: Glycosaminoglycan metabolism
Contains the pathways:
- DS-GAG biosynthesis
- CS/DS degradation
- CS-GAG biosynthesis

Participating genes (sub-pathways included) (37): ARSB, BCAN, BGN, CHPF, CHPF2, CHST11, CHST12, CHST13, CHST14, CHST15, CHST3, CHST7, CHST9, CHSY1, CHSY3, CSGALNACT1, CSGALNACT2, CSPG4, CSPG5, DCN, DSE, DSEL, GLB1, GLB1L, GLB1L2, GLB1L3, GUSB, HEXA, HEXB, HYAL1, HYAL3, HYAL4, IDS, IDUA, NCAN, UST, VCAN